Humanin (Humanin (MT-RNR2 derived))
Signalling relations curated in SPIKE. Organism: Homo sapiens.
Humanin (HN) is a recently identified neuroprotective and antiapoptotic peptide derived from a portion of the mitochondrial MT-RNR2 gene

Family with members: MTRNR2L6, MTRNR2L8, MTRNR2L4, MTRNR2L5, MTRNR2L7, MTRNR2L2, MTRNR2L3, MTRNR2L1, MTRNR2L10, MTRNR2L9
Downstream: Humanin activates (+) FPR2 by physical interaction [Cattaneo 2010, PMID 21042851]